Type: synthetic organic

Targets:
glutaminyl-peptide cyclotransferase [QPCT] (inhibitor, inhibition; pIC50 7.9; human; PMID 38817193)
glutaminyl-peptide cyclotransferase like [QPCTL] (inhibitor, inhibition; pIC50 7.4; human; PMID 38817193)

Ligand: BI-43